# mmu-miR-3064-5p

Organism: Mus musculus
Source: miRTarBase
Content: experimentally tested microRNA to target interactions; genes are those of the organism named

Weak evidence from HITS-CLIP, PMID 19536157 (2):
- Ephb3 (Eph receptor B3)
- Fbxl16 (F-box and leucine-rich repeat protein 16)

Weak evidence from HITS-CLIP, PMID 21258322 (122):
Chic1, Cntn2, Slc6a2, Vps72, Tmem278, Zfyve27, Prss43, Lsm11, Lypla1, Fktn, Pdk1, Mapkap1, Zfp933, Rhag, Sgpp2, Mylip, Pdxdc1, Lrch3, Bckdk, Zyg11b, Il11, Anapc16, Ifngr2, Inip, Ppp1r2,
Slx1b, Adcy6, Wdfy1, Elk1, Tstd3, Tecpr2, Pkd2, Rad51d, Comt, Camk4, Ddx51, Erich5, Diaph2, Klhl24, Rint1, Gemin8, Rp2, Gmip, Snx30, Miso1, Afg3l1, Zfp617, Cd300a, Btaf1, Ap5z1,
Ogdh, Adarb1, Gm5113, Aida, Dnal1, Dhx8, Ciapin1, Dph6, Nav1, Rpl7l1, Ybey, AY074887, Cdh1, Tmppe, Ybx1, Camsap1, Npy1r, Gad2, Pus7, Zfp553, Mrpl19, Ift46, Zfp882, Zfp959, Pigv,
Slc17a8, Mpp7, Eef2kmt, Ttbk2, Ccdc78, Zfp26, Dlgap5, Mpv17, Slc7a2, Mettl2, Hsbp1l1, Otud7b, 4930579G24Rik, Gla, Alox12, Taf1, Zfp941, Veph1, Borcs7, Tmem50a, Smyd4, Igsf6, Polr1g, Nol10, Lrrc14b,
Lgr5, Krr1, Adam28, Magt1, Abhd15, Glt28d2, Zng1, Gga2, Abl2, Pogk, Ube2c, Polr3f, B4galnt2, Lrrc3, Haus2, Aco1, Tirap, Lima1, Asxl2, Cks1brt, Cdk7, Timm17b

Weak evidence from HITS-CLIP, PMID 23142080 (2):
Apbb2, Ago1

Weak evidence from HITS-CLIP, PMID 23597149 (2):
Csf2ra, Axl

Weak evidence from HITS-CLIP, PMID 25083871 (63):
- 2510002D24Rik (RIKEN cDNA 2510002D24 gene)
- 4930563E22Rik (RIKEN cDNA 4930563E22 gene)
- 5730455P16Rik (RIKEN cDNA 5730455P16 gene)
- Abcd4 (ATP-binding cassette, sub-family D member 4)
- Adsl (adenylosuccinate lyase)
- Agtrap (angiotensin II, type I receptor-associated protein)
- Bambi (BMP and activin membrane-bound inhibitor)
- Ca5a (carbonic anhydrase 5A)
- Ca5b (carbonic anhydrase 5B)
- Ccdc167 (coiled-coil domain containing 167)
- Cpox (coproporphyrinogen oxidase)
- Creb1 (cAMP responsive element binding protein 1)
- Csf3r (colony stimulating factor 3 receptor)
- Cxcl11 (chemokine (C-X-C motif) ligand 11)
- Dcp2 (decapping mRNA 2)
- Elf1 (E74 like ETS transcription factor 1)
- Epg5 (ectopic P-granules 5 autophagy tethering factor)
- Erich1 (glutamate rich 1)
- F10 (coagulation factor X)
- Fbxo22 (F-box protein 22)
- Fsd1l (fibronectin type III and SPRY domain containing 1-like)
- Ftsj1 (FtsJ RNA 2'-O-methyltransferase 1)
- Fxn (frataxin)
- Glrx2 (glutaredoxin 2)
- Gprc5c (G protein-coupled receptor, family C, group 5, member C)
- Hyal1 (hyaluronoglucosaminidase 1)
- Il5ra (interleukin 5 receptor, alpha)
- Iws1 (IWS1, SUPT6 interacting protein)
- Kctd14 (potassium channel tetramerisation domain containing 14)
- Map3k7 (mitogen-activated protein kinase kinase kinase 7)
- Mau2 (MAU2 sister chromatid cohesion factor)
- Med16 (mediator complex subunit 16)
- Mob3c (MOB kinase activator 3C)
- Mob4 (MOB family member 4, phocein)
- Mprip (myosin phosphatase Rho interacting protein)
- Ndor1 (NADPH dependent diflavin oxidoreductase 1)
- Ndufaf7 (NADH:ubiquinone oxidoreductase complex assembly factor 7)
- Nras (Nras proto-oncogene, GTPase)
- Nwd1 (NACHT and WD repeat domain containing 1)
- Polr1e (polymerase (RNA) I polypeptide E)
- Ppp4r2 (protein phosphatase 4, regulatory subunit 2)
- Psmb11 (proteasome (prosome, macropain) subunit, beta type, 11)
- Psmd9 (proteasome (prosome, macropain) 26S subunit, non-ATPase, 9)
- Ptpn7 (protein tyrosine phosphatase, non-receptor type 7)
- Rft1 (RFT1 homolog)
- Rmi2 (RecQ mediated genome instability 2)
- Sass6 (SAS-6 centriolar assembly protein)
- Slc10a1 (solute carrier family 10 (sodium/bile acid cotransporter family), member 1)
- Slc23a1 (solute carrier family 23 (nucleobase transporters), member 1)
- Spc24 (SPC24, NDC80 kinetochore complex component, homolog (S. cerevisiae))
- Speer4b (spermatogenesis associated glutamate (E)-rich protein 4B)
- Sppl2a (signal peptide peptidase like 2A)
- Stxbp4 (syntaxin binding protein 4)
- Taf1a (TATA-box binding protein associated factor, RNA polymerase I, A)
- Tcea1 (transcription elongation factor A (SII) 1)
- Tet1 (tet methylcytosine dioxygenase 1)
- Tmed5 (transmembrane p24 trafficking protein 5)
- Tmod1 (tropomodulin 1)
- Tns4 (tensin 4)
- Tprkb (Tp53rk binding protein)
- Uvssa (UV stimulated scaffold protein A)
- Xcr1 (chemokine (C motif) receptor 1)
- Zdhhc20 (zinc finger, DHHC domain containing 20)
